One subsystem of Imam2011_RhodobacterSphaeroides_MetabolicNetwork (BioModels MODEL1106220000), a genome-scale metabolic model of Cereibacter sphaeroides: 15 reactions and 12 genes.

1. 5-keto-4-deoxyuronate isomerase
   5-Dehydro-4-deoxy-D-glucuronate ⇌ (4S)-4,6-Dihydroxy-2,5-dioxohexanoate  (cytosol)
   Genes: RSP_0482

2. 2-deoxy-D-gluconate 3-dehydrogenase
   2-Dehydro-3-deoxy-D-gluconate + NAD ⇌ (4S)-4,6-Dihydroxy-2,5-dioxohexanoate + NADH + H  (cytosol)
   Genes: RSP_0481

3. glucuronate isomerase
   D-Glucuronate ⇌ D-Fructuronate  (cytosol)
   Genes: RSP_0488

4. D-mannonate oxidoreductase
   D-Mannonate + NAD ⇌ D-Fructuronate + NADH + H  (cytosol)
   Genes: RSP_0480

5. altronate hydrolase
   D-Altronate → 2-Dehydro-3-deoxy-D-gluconate + H2O  (cytosol)
   Genes: RSP_1610

6. 2-keto-3-deoxygluconate kinase
   ATP + 2-Dehydro-3-deoxy-D-gluconate ⇌ ADP + 2-Dehydro-3-deoxy-6-phospho-D-gluconate + H  (cytosol)
   Genes: RSP_0490

7. mannonate dehydratase
   D-Mannonate → 2-Dehydro-3-deoxy-D-gluconate + H2O  (cytosol)
   Genes: RSP_0773

8. xylose isomerase
   D-Glucose ⇌ D-Fructose  (cytosol)
   Genes: RSP_1176

9. xylose isomerase
   D-Xylose ⇌ D-Xylulose  (cytosol)
   Genes: RSP_1176

10. xylulose kinase
   ATP + D-Xylulose ⇌ ADP + D-Xylulose5-phosphate + H  (cytosol)
   Genes: RSP_1177

11. ribitol 2-dehydrogenase
   Xylitol + NAD ⇌ D-Xylulose + NADH + H  (cytosol)
   Genes: RSP_3704

12. ribitol 2-dehydrogenase
   Ribitol + NAD ⇌ D-Ribulose + NADH + H  (cytosol)
   Genes: RSP_3704

13. D-ribulokinase
   ATP + D-Ribulose ⇌ ADP + D-Ribulose5-phosphate + H  (cytosol)
   Genes: RSP_3705

14. ribitol 2-dehydrogenase
   D-Arabitol + NAD ⇌ D-Arabinose + NADH + H  (cytosol)
   Genes: RSP_3704

15. RXN1322
   D-Gluconicacid → 2-Dehydro-3-deoxy-D-gluconate + H2O  (cytosol)
   Genes: ?

Genes: RSP_0482, RSP_0481, RSP_0490, RSP_0488, RSP_1610, RSP_0773, RSP_0480, RSP_1177, RSP_1176, RSP_3705, RSP_3704, ?

Subsystem: Pentose and glucuronate interconversions